Ortholog: ribokinase
KEGG ortholog K00852
Symbol: rbsK, RBKS
EC: 2.7.1.15

## Reactions catalysed
ATP + D-Ribose <=> ADP + D-Ribose 5-phosphate (R01051)
2-Deoxy-D-ribose 5-phosphate + ADP <=> Deoxyribose + ATP (R02750)

## Pathways
Pentose phosphate pathway (map00030)
Metabolic pathways (map01100)

## Functional classification
Enzymes > 2. Transferases > 2.7  Transferring phosphorus-containing groups > 2.7.1  Phosphotransferases with an alcohol group as acceptor > 2.7.1.15  ribokinase

## Genes in model organisms
Homo sapiens (human): RBKS
Mus musculus (house mouse): Rbks
Drosophila melanogaster (fruit fly): CG13369, CG17010
Caenorhabditis elegans (nematode): F07A11.5
Saccharomyces cerevisiae (budding yeast): RBK1
Arabidopsis thaliana (thale cress): AT1G17160
Escherichia coli K-12 MG1655: rbsK
Bacillus subtilis subsp. subtilis 168: rbsK
Rattus norvegicus (rat): Rbks
Danio rerio (zebrafish): rbks
Schizosaccharomyces pombe (fission yeast): rbk1
Oryza sativa japonica (Japanese rice): 4326855
Mycobacterium tuberculosis H37Rv: rbsK
Pseudomonas aeruginosa PAO1: rbsK

## Cross-references
COG: COG0524
GO: 0004747

## References
Hope JN et al. Ribokinase from Escherichia coli K12. Nucleotide sequence and overexpression of the rbsK gene and purification of ribokinase. J Biol Chem 261:7663-8 (1986) PMID:3011794
